MNXR179504: RXN-7737

Reaction: 2-oxoglutarate (MNXM1368744) + (2S,6S)-2,6-diaminopimelate (MNXM644) = (S)-2,3,4,5-tetrahydrodipicolinate (MNXM480) + L-glutamate (MNXM741173)
Not balanced or not checked.

The same reaction in each source database:
- ModelSEED rxn30924 (RXN-7737; reac_972): L-Glutamate + tetrahydrodipicolinate = 2-Oxoglutarate + LL-2,6-Diaminopimelate
